Isovitexin 2''-O-beta-D-glucoside (cpd02579) in ModelSEED biochemistry

formula C27H30O15, charge 0, mass 593.0; SMILES O=c1cc(-c2ccc(O)cc2)oc2cc(O)c([C@@H]3O[C@H](CO)[C@@H](O)[C@H](O)[C@H]3O[C@@H]3O[C@H](CO)[C@@H](O)[C@H](O)[C@H]3O)c(O)c12; InChIKey RQTTXGQDIROLTQ-FASGCTRLSA-N

KEGG C04199; MetaCyc ISOVITEXIN-2-O-B-D-GLUCOSIDE

Formed in:
- UDP-glucose + Isovitexin <=> UDP + H+ + Isovitexin 2''-O-beta-D-glucoside (rxn02616, EC 2.4.1.106)
- Isovitexin + UDP-GLUCOSE <=> UDP + H+ + Isovitexin 2''-O-beta-D-glucoside (rxn19953, EC 2.4.1.106)
Consumed in:
- Isovitexin 2''-O-beta-D-glucoside + UDP-D-galactopyranose => UDP + 2 H+ + isovitexin 2''-O-beta-D-glucosyl 7-O-galactoside (rxn44799)